RHEA:54276: L-aspartyl-[protein] + 2-oxoglutarate + O2 = (3S)-3-hydroxy-L-aspartyl-[protein] + succinate + CO2

Left side:
- L-aspartyl-[protein]: GENERIC:9867; reactive part L-aspartate residue (CHEBI:29961)
- 2-oxoglutarate [2-oxoglutarate(2−)]: CHEBI:16810; formula C5H4O5, charge -2; SMILES O=C([O-])CCC(=O)C(=O)[O-]
- O2 [dioxygen]: CHEBI:15379; formula O2, charge 0; SMILES O=O
Right side:
- (3S)-3-hydroxy-L-aspartyl-[protein]: GENERIC:13842; reactive part (3S)-3-hydroxy-L-aspartate residue (CHEBI:138111)
- succinate [succinate(2−)]: CHEBI:30031; formula C4H4O4, charge -2; SMILES O=C([O-])CCC(=O)[O-]
- CO2 [carbon dioxide]: CHEBI:16526; formula CO2, charge 0; SMILES O=C=O
Reaction SMILES (left to right): *N[C@@H](CC(=O)[O-])C(*)=O.O=C([O-])CCC(=O)C(=O)[O-].O=O>>*N[C@H](C(*)=O)[C@H](O)C(=O)[O-].O=C([O-])CCC(=O)[O-].O=C=O
Status: approved, chemically balanced.
Gene Ontology function: GO:0062101 peptidyl-aspartic acid 3-dioxygenase activity
Specific form of: L-aspartyl-[protein] + 2-oxoglutarate + O2 = 3-hydroxy-L-aspartyl-[protein] + succinate + CO2 (RHEA:11508)
General form of 1 reaction(s):
- L-aspartyl-[ankyrin-repeat domain protein] + 2-oxoglutarate + O2 = (3S)-3-hydroxy-L-aspartyl-[ankyrin-repeat domain protein] + succinate + CO2 (RHEA:54280)
